N-(2-(4-bromocinnamylamino)ethyl)-5-isoquinolinesulfonamide
Cavia, Comparative Toxicogenomics Database, MeSH C063509

Interactions in context:
- N-(2-(4-bromocinnamylamino)ethyl)-5-isoquinolinesulfonamide inhibits the reaction [CALCA protein results in increased expression of TACR1 mRNA] (PMID 16777450)
- N-(2-(4-bromocinnamylamino)ethyl)-5-isoquinolinesulfonamide inhibits the reaction [CALCA protein results in increased expression of TACR1 protein] (PMID 16777450)
